UDP-N-acetyl-beta-L-rhamnosamine (cpd32207) in ModelSEED biochemistry

formula C17H25N3O16P2, charge -2, mass 589.342; SMILES CC(=O)N[C@H]1[C@@H](OP(=O)([O-])OP(=O)([O-])OC[C@H]2O[C@@H](n3ccc(=O)[nH]c3=O)[C@H](O)[C@@H]2O)O[C@@H](C)[C@H](O)[C@H]1O; InChIKey INJACODUUNZJCO-YIEDRTRZSA-L

MetaCyc CPD-15645

Consumed in:
- NAD-P-OR-NOP + UDP-N-acetyl-beta-L-rhamnosamine <=> H+ + NADH-P-OR-NOP + UDP-2-acetamido-2,6-dideoxy-beta-L-lyxo-4-hexulose (rxn45736)
- UDP-N-acetyl-beta-L-rhamnosamine <=> UDP-N-acetyl-beta-L-quinovosamine (rxn48030)